Pathway figure: Ruscogenin Protects Against Deoxynivalenol-Induced Hepatic Injury by Inhibiting Oxidative Stress, Inflammation, and Apoptosis Through the Nrf2 Signaling Pathway: An In vitro Study
Paper: Ruscogenin Protects Against Deoxynivalenol-Induced Hepatic Injury by Inhibiting Oxidative Stress, Inflammation, and Apoptosis Through the Nrf2 Signaling Pathway: An In vitro Study. Hany Elsawy, et al. Saudi J Med Med Sci. 2022 Sep-Dec;10(3):207-215. PMC9555037, F7
Candidate Homo sapiens genes, from OCR of the figure and alias matching: NQO1, GCLC, KEAP1
Candidate Mus musculus genes, from OCR of the figure and alias matching: Nq1, Gclc, oh, Keap1

Caption: Schematic representation of RGN conferring protection against the DON induced hepatic injury
